Regulon: CueR regulon
Organism: Cupriavidus taiwanensis
Source: RegPrecise 3
Regulator type: Transcription factor
Regulation mode: activator (repressor)
Size: 3 genes in 2 operons
Method: comparative genomics reconstruction; positions are relative to the first gene's start codon
Biological process: Copper resistance
Effector: Copper ion, (Cu+)
Regulator family: MerR
Regulator locus tag: RALTA_A3122
Regulog: CueR - Ralstonia

Regulated operons:
- copA-cueR. Site: ACCTTCCAATGATGGTAAGGT at -60 (score 6). Genes: copA (RALTA_A3123): Copper-translocating P-type ATPase (EC 3.6.3.4); cueR (RALTA_A3122): Copper-responsive transcriptional regulator, MerR family.
- copZ. Site: CGCTTCCCATGGTGGCAAGGT at -80 (score 5.3). Genes: copZ (RALTA_A3125): Copper chaperone.
